AOC2 (Homo sapiens): relations recorded in Recon X
These relations were computed from reaction records, so a cited paper may support only one of the underlying steps.

AOC2 catalyses a step that follows the step catalysed by COMT [PMID 1847521, 8920635, 9653080, 10867119, 15035803]; COMTD1 [PMID 8920635, 9653080, 15035803]; DBH [PMID 8920635, 9653080, 15035803]; MOXD1 [PMID 8920635, 9653080, 15035803]; PNMT [PMID 8920635, 9653080, 15035803]; PRDX6 [PMID 8920635, 9164836, 9653080, 15035803]; SAT1 [PMID 4156831, 12803540]; SAT2 [PMID 4156831, 12803540]; SLC22A1 [PMID 8920635, 9653080, 11134050, 12883891, 15035803]; SLC22A2 [PMID 8920635, 9653080, 11134050, 12883891, 15035803]; SLC22A3 [PMID 8920635, 9653080, 12883891, 15035803]; SLC6A2 [PMID 8920635, 9653080, 12719981, 15035803]; SLC6A3 [PMID 8920635, 9653080, 12719981, 15035803]; SLC6A4 [PMID 8920635, 9653080, 11134050, 12719981, 15035803].
AOC2 catalyses a step that precedes the step catalysed by ABTB2 [PMID 1657986, 4156831, 8255365, 8920635, 9653080, 9924972 and 7 more]; ADH1A [PMID 3466164, 8920635, 9653080, 15035803]; ADH1B [PMID 3466164, 8920635, 9653080, 15035803]; ADH1C [PMID 3466164, 8920635, 9653080, 15035803]; ADH4 [PMID 3466164, 8920635, 9653080, 15035803]; ADH5 [PMID 3466164, 8920635, 9653080, 15035803]; ADH6 [PMID 3466164, 8920635, 9653080, 15035803]; ADH7 [PMID 3466164, 8920635, 9653080, 15035803]; ADHFE1 [PMID 3466164, 8920635, 9653080, 15035803]; AKR1A1 [PMID 4156831, 8255365, 8920635, 9653080, 9924972, 10389141 and 7 more]; AKR1B1 [PMID 1537826, 4156831, 8255365, 8920635, 9653080, 9924972 and 8 more]; ALDH1A1 [PMID 4156831, 8920635, 9653080, 9884322, 9924972, 15035803 and 2 more]; ALDH1A2 [PMID 4156831, 8920635, 9653080, 9884322, 9924972, 15035803 and 2 more]; ALDH1A3 [PMID 2071588, 3753983, 6422947, 8255365, 8920635, 9653080 and 8 more]; ALDH3A1 [PMID 2071588, 3753983, 6422947, 8255365, 8920635, 9653080 and 8 more]; ALDH3A2 [PMID 4156831, 8920635, 9653080, 9884322, 9924972, 15035803 and 3 more]; ALDH3B1 [PMID 2071588, 3753983, 6422947, 8255365, 8920635, 9653080 and 8 more]; ALDH3B2 [PMID 2071588, 3753983, 6422947, 8255365, 8920635, 9653080 and 8 more]; ALDH7A1 [PMID 4156831, 8920635, 9653080, 9884322, 9924972, 15035803 and 2 more]; ALDH9A1 [PMID 4156831, 8920635, 9653080, 9884322, 9924972, 15035803 and 2 more]; AOC1 [PMID 8920635, 9131641, 9653080, 11136547, 14715500, 15035803]; AOC3 [PMID 8920635, 9131641, 9653080, 11136547, 14715500, 15035803]; AOX1 [PMID 8920635, 9653080, 11134050, 11306106, 14709625, 15035803]; CAT [PMID 1657986, 4156831, 8255365, 8920635, 9653080, 9924972 and 10 more]; CTPS1 [PMID 4156831, 8255365, 8920635, 9653080, 9924972, 10389141 and 5 more].
AOC2 catalyses a step that precedes the step catalysed by DCTD [PMID 4156831, 7642519, 7685356, 8255365, 8920635, 9653080 and 7 more]; DHFR [PMID 4156831, 8255365, 8920635, 9653080, 9924972, 10389141 and 7 more]; ENTPD1 [PMID 8920635, 9653080, 10389141, 15035803, 15230339]; ENTPD3 [PMID 8920635, 9653080, 10389141, 15035803, 15230339]; ENTPD8 [PMID 8920635, 9653080, 10389141, 15035803, 15230339]; EPX [PMID 4156831, 8255365, 8920635, 9653080, 9924972, 10389141 and 7 more]; GLUL [PMID 4156831, 8255365, 8551033, 8920635, 9359847, 9653080 and 8 more]; GPX2 [PMID 4156831, 8255365, 8428933, 8920635, 9653080, 9924972 and 10 more]; GPX4 [PMID 4156831, 8255365, 8920635, 9653080, 9924972, 10389141 and 8 more]; HIBCH [PMID 3888072, 4156831, 8255365, 8920635, 9653080, 9924972 and 6 more]; HMGCS1 [PMID 1643670, 4156831, 8255365, 8343533, 8920635, 9653080 and 10 more]; HMGCS2 [PMID 1643670, 4156831, 8255365, 8343533, 8920635, 9653080 and 10 more]; LGSN [PMID 4156831, 8255365, 8920635, 9653080, 9924972, 10389141 and 5 more]; PNPO [PMID 4156831, 6380540, 8255365, 8920635, 9653080, 9924972 and 7 more]; PRDX6 [PMID 4156831, 8255365, 8920635, 9164836, 9653080, 9665099 and 10 more]; RHBG [PMID 1417776, 4156831, 8255365, 8595899, 8920635, 9653080 and 12 more]; SLC12A1 [PMID 4156831, 7629105, 8255365, 8640224, 8920635, 9653080 and 10 more]; SLC12A4 [PMID 4156831, 8255365, 8663127, 8920635, 9653080, 9924972 and 11 more]; SLC12A6 [PMID 4156831, 8255365, 8663127, 8920635, 9653080, 9924972 and 11 more]; SLC12A7 [PMID 4156831, 8255365, 8663127, 8920635, 9653080, 9924972 and 11 more]; SLC24A2 [PMID 4156831, 8255365, 8920635, 9478004, 9653080, 9924972 and 11 more]; SLC9A1 [PMID 2536298, 2581505, 4156831, 7631746, 8199403, 8255365 and 12 more]; SLC9A2 [PMID 2536298, 2581505, 4156831, 7631746, 8199403, 8255365 and 12 more]; SLC9A3 [PMID 2536298, 2581505, 4156831, 7631746, 8199403, 8255365 and 12 more]; XDH [PMID 8920635, 9653080, 10389141, 15035803, 17379813, 18621017].
AOC2 controls consumption of 2-phenylethanaminium [PMID 8920635, 9653080, 10389141, 15035803, 19588076]; 3-hydroxykynurenamine [PMID 8920635, 9653080, 15035803]; 3-methoxytyramine [PMID 10867119]; 5-hydroxykynurenamine [PMID 8920635, 9653080, 15035803]; L-Normetanephrine [PMID 8920635, 9653080, 15035803]; N-acetylputrescinium [PMID 4156831]; adrenaline [PMID 8920635, 9653080, 15035803]; dopaminium(1+) [PMID 8920635, 9653080, 15035803]; noradrenaline [PMID 8920635, 9653080, 15035803]; serotonin(1+) [PMID 8920635, 9653080, 11134050, 15035803]; tryptaminium [PMID 8920635, 9653080, 9924972, 15035803]; tyraminium [PMID 8255365, 11336106, 14697899].
AOC2 controls production of (4-hydroxy-3-methoxyphenyl)acetaldehyde [PMID 10867119]; (4-hydroxyphenyl)acetaldehyde [PMID 8255365, 11336106, 14697899, 17400359, 19588076]; (5-hydroxyindol-3-yl)acetaldehyde [PMID 8920635, 9653080, 11134050, 15035803]; 3,4-dihydroxymandelaldehyde [PMID 8920635, 9653080, 15035803]; 3,4-dihydroxyphenylacetaldehyde [PMID 8920635, 9653080, 15035803]; 3-methoxy-4-hydroxyphenylglycolaldehyde [PMID 8920635, 9653080, 15035803]; 4-acetamidobutanal [PMID 4156831]; ammonium [PMID 4156831, 8255365, 8920635, 9653080, 9924972, 10389141 and 6 more]; hydrogen peroxide [PMID 4156831, 8255365, 8920635, 9653080, 9924972, 10389141 and 7 more]; indol-3-ylacetaldehyde [PMID 8920635, 9653080, 9924972, 15035803]; methylammonium [PMID 8920635, 9653080, 15035803]; phenylacetaldehyde [PMID 8920635, 9653080, 10389141, 15035803, 19588076]; quinoline-4,6-diol [PMID 8920635, 9653080, 15035803]; quinoline-4,8-diol [PMID 8920635, 9653080, 15035803].